Caption: Neuron-to-glia transcellular aspartate efflux pathway for glial glutamate synthesis. Neuronal mitochondria are provided with aralar/AGC1/Slc25a12 and the oxoglutarate carrier/OGC/Slc25a11 and carry out the malate-aspartate shuttle to transfer NADH reducing equivalents to the mitochondrial matrix. AGC1 is irreversible in polarized mitochondria and the main pathway of glutamate supply to the mitochondrial matrix. As cAST functions in the direction of glutamate formation in cells with an active MAS, mitochondria are the only site where aspartate is produced (in the mitochondrial aspartate aminotransferase reaction), and aspartate leaves the matrix through AGC1 to reach the cytosol. De novo glutamate synthesis in astroglial cells takes place in the cytosol in the cAST reaction with aspartate as amino-nitrogen donor to α-KG. A second amino group (possibly arising from ammonia itself formed in neurons in the phosphate-activated glutaminase reaction, or imported from the blood stream) is acquired in the glutamine synthetase reaction and glial glutamine is now transferred to neurons along the glutamate–glutamine cycle (not shown). Oxaloacetate (OAA) arising from the cAST reaction is converted to malate, and malate entry in glial mitochondria along the OGC provides an alternative pathway for redox transfer to mitochondria, which partly compensates for the lack of a malate-aspartate shuttle in brain astrocytes. In this way, equivalent transfer to astroglial mitochondria is stoichiometrically related to de novo glutamate production. Alternatively, malate formed in astroglial cytosol may be transferred back to neurons, as malate is released to a higher extent from cultured astrocytes than from cultured neurons () (not shown). The diagram does not address the regulation of the two fates of aspartate in the neuron, MAS (as depicted) or the transfer to the astrocyte (as also depicted), which are obviously mutually exclusive. Thus, transfer of aspartate to astrocytes is associated with glutamate oxidation in neurons, possibly through a truncated TCA cycle, rather than the operation of MAS. AGC, aspartate–glutamate carrier; Asp, aspartate; Gln, glutamine; Glu, glutamate; α-KG, α-ketoglutarate; Mal, malate; OAA, oxaloacetic acid; OGC, α-ketoglutarate–malate carrier; Pyr, pyruvate. Gray circles at presynaptic neuron represent neurotransmitter released; and gray columns at postsynaptic neuron the corresponding receptors [reproduced from Ref. ()].
Paper: De novo Synthesis of Glial Glutamate and Glutamine in Young Mice Requires Aspartate Provided by the Neuronal Mitochondrial Aspartate-Glutamate Carrier Aralar/AGC1. Beatriz Pardo, et al. Front Endocrinol (Lausanne). 2013;4:149. PMC3796713, F1
Pathway figure: Neuron-to-glia transcellular aspartate efflux pathway for glial glutamate synthesis
